mcaS
Escherichia coli K-12 MG1655, RegulonDB 14.5

Location: 1405658-1405751, reverse strand
Promoter sequences: the transcription start is the capital letter

Genes in order:
1. mcaS (b4426): small regulatory RNA McaS

Transcription units:
- mcaS, from promoter mcaSp, start 0 from mcaS, sequence cgtgaaatctgtcactgaagaaaattggcaactaaaggttaaaaccgttataacacagtcAccggcgcagaggagacaatg; activated by CRP-cyclic-AMP. Strong evidence, PMID 22289118, 31540875.
